# hsa-miR-548v

Organism: Homo sapiens
Source: miRTarBase
Content: experimentally tested microRNA to target interactions; genes are those of the organism named

Weak evidence from CLASH, PMID 23622248 (1):
- SLC16A9 (solute carrier family 16 member 9)

Weak evidence from HITS-CLIP, PMID 19536157 (1):
- ZNF706 (zinc finger protein 706)

Weak evidence from HITS-CLIP, PMID 23313552 (4):
- MLEC (malectin)
- BRWD1 (bromodomain and WD repeat domain containing 1)
- FBXL18 (F-box and leucine rich repeat protein 18)
- CEMIP2 (cell migration inducing hyaluronidase 2)

Weak evidence from HITS-CLIP, PMID 23824327 (5):
DERL2, RNF150, SERPINH1, SLC10A7, ZFP1

Weak evidence from HITS-CLIP, PMID 24906430 (1):
- BICD2 (BICD cargo adaptor 2)

Weak evidence from PAR-CLIP, PMID 20371350 (14):
- BCL2L2-PABPN1 (BCL2L2-PABPN1 readthrough)
- CDC27 (cell division cycle 27)
- CDK6 (cyclin dependent kinase 6)
- CPSF6 (cleavage and polyadenylation specific factor 6)
- EXOC8 (exocyst complex component 8)
- LYN (LYN proto-oncogene, Src family tyrosine kinase)
- MIDN (midnolin)
- PAIP2 (poly(A) binding protein interacting protein 2)
- PNRC2 (proline rich nuclear receptor coactivator 2)
- SHLD2 (shieldin complex subunit 2)
- SRSF2 (serine and arginine rich splicing factor 2)
- TFAP2A (transcription factor AP-2 alpha)
- TMCC1 (transmembrane and coiled-coil domain family 1)
- ZNF805 (zinc finger protein 805)

Weak evidence from PAR-CLIP, PMID 21572407 (17):
- FICD (FIC domain protein adenylyltransferase)
- TSPAN13 (tetraspanin 13)
- C19orf12 (chromosome 19 open reading frame 12)
- AGO2 (argonaute RISC catalytic component 2)
- MOB1A (MOB kinase activator 1A)
- SNX4 (sorting nexin 4)
- ZNF275 (zinc finger protein 275)
- CSTF2T (cleavage stimulation factor subunit 2 tau variant)
- PITPNC1 (phosphatidylinositol transfer protein cytoplasmic 1)
- SLC39A6 (solute carrier family 39 member 6)
- NWD1 (NACHT and WD repeat domain containing 1)
- RNPS1 (RNA binding protein with serine rich domain 1)
- PAFAH1B2 (platelet activating factor acetylhydrolase 1b catalytic subunit 2)
- PDIK1L (PDLIM1 interacting kinase 1 like)
- STAMBP (STAM binding protein)
- PTBP3 (polypyrimidine tract binding protein 3)
- CDK5R1 (cyclin dependent kinase 5 regulatory subunit 1)

Weak evidence from PAR-CLIP, PMID 22012620 (11):
- EXO5 (exonuclease 5)
- MLLT10 (MLLT10 histone lysine methyltransferase DOT1L cofactor)
- GALNT3 (polypeptide N-acetylgalactosaminyltransferase 3)
- HMBOX1 (homeobox containing 1)
- ZBTB37 (zinc finger and BTB domain containing 37)
- PLA2G4D (phospholipase A2 group IVD)
- ZBTB5 (zinc finger and BTB domain containing 5)
- SCD (stearoyl-CoA desaturase)
- SLC25A36 (solute carrier family 25 member 36)
- VANGL1 (VANGL planar cell polarity protein 1)
- ANKRD50 (ankyrin repeat domain 50)

Weak evidence from PAR-CLIP, PMID 22100165 (1):
TCF12

Weak evidence from PAR-CLIP, PMID 22291592 (4):
- DEFB107B (defensin beta 107B)
- TTC13 (tetratricopeptide repeat domain 13)
- DEFB107A (defensin beta 107A)
- APLP2 (amyloid beta precursor like protein 2)

Weak evidence from PAR-CLIP, PMID 23446348 (6):
BCL2L11, MYLIP, PEX5L, PPP1R14C, STN1, ZNF652

Weak evidence from PAR-CLIP, PMID 23592263 (21):
- FAABTP (fatty acid amide binding transmembrane protein)
- FOS (Fos proto-oncogene, AP-1 transcription factor subunit)
- PPIA (peptidylprolyl isomerase A)
- KPNA2 (karyopherin subunit alpha 2)
- DYRK3 (dual specificity tyrosine phosphorylation regulated kinase 3)
- CIAPIN1 (cytokine induced apoptosis inhibitor 1)
- RIMOC1 (RAB7A interacting MON1-CCZ1 complex subunit 1)
- SLC19A3 (solute carrier family 19 member 3)
- DDX6 (DEAD-box helicase 6)
- TNRC6A (trinucleotide repeat containing adaptor 6A)
- CDKN1B (cyclin dependent kinase inhibitor 1B)
- CAND1 (cullin associated and neddylation dissociated 1)
- SGPL1 (sphingosine-1-phosphate lyase 1)
- SPRY4 (sprouty RTK signaling antagonist 4)
- G2E3 (G2/M-phase specific E3 ubiquitin protein ligase)
- NCK2 (NCK adaptor protein 2)
- KCND3 (potassium voltage-gated channel subfamily D member 3)
- TAF1D (TATA-box binding protein associated factor, RNA polymerase I subunit D)
- TMED7 (transmembrane p24 trafficking protein 7)
- ARL6IP1 (ARL6 interacting reticulophagy regulator 1)
- UBN2 (ubinuclein 2)

Weak evidence from PAR-CLIP, PMID 24398324 (1):
- ACER2 (alkaline ceramidase 2)

Weak evidence from PAR-CLIP, PMID 26701625 (11):
- RNF4 (ring finger protein 4)
- GPR107 (G protein-coupled receptor 107)
- STUM (stum, mechanosensory transduction mediator homolog)
- RBM14-RBM4 (RBM14-RBM4 readthrough)
- SETD5 (SET domain containing 5)
- DNAJB14 (DnaJ heat shock protein family (Hsp40) member B14)
- EIF2S3 (eukaryotic translation initiation factor 2 subunit gamma)
- KLHDC10 (kelch domain containing 10)
- PPP2R2A (protein phosphatase 2 regulatory subunit Balpha)
- HS6ST1 (heparan sulfate 6-O-sulfotransferase 1)
- KLHL8 (kelch like family member 8)

Weak evidence from PAR-CLIP, PMID 27292025 (5):
- ATP6V1E1 (ATPase H+ transporting V1 subunit E1)
- B3GALNT2 (beta-1,3-N-acetylgalactosaminyltransferase 2)
- CFAP298 (cilia and flagella associated protein 298)
- PROSER3 (proline and serine rich 3)
- TAF13 (TATA-box binding protein associated factor 13)
